One subsystem of OptFlux repository model iJK849, a genome-scale metabolic model of an organism that the file does not name: 16 reactions.

1. DHLTA_4
   CoA + mdilipoe → en6l + icoa  (cytosol)

2. ICOADH
   3mbcoa + FAD → mbecoa + FADH2  (mitochondrion)

3. BKDA1_M
   3me2oxobut + thpp → mhthpp + CO2  (mitochondrion)

4. BKDA2_M
   mhthpp + lipoE → mdlipoe + CO2  (mitochondrion)

5. BKDA6_M
   met2oxopen + thpp → CO2 + mhbthpp  (mitochondrion)

6. BKDA7_M
   mhbthpp + lipoE → thpp + mbdilipoE  (mitochondrion)

7. BKDA8_M
   3met2oxp + thpp → CO2 + mhbuthpp  (mitochondrion)

8. BKDA9_M
   mhbuthpp + lipoE → thpp + 2mbdilipoe  (mitochondrion)

9. BKDA1
   3me2oxobut + thpp → mhthpp + CO2  (cytosol)

10. BKDA2
   mhthpp + lipoE → mdlipoe + CO2  (cytosol)

11. BKDA6
   met2oxopen + thpp → CO2 + mhbthpp  (cytosol)

12. BKDA7
   mhbthpp + lipoE → thpp + mbdilipoE  (cytosol)

13. DHLT
   CoA + mbdilipoE → 3mbcoa + en6l  (cytosol)

14. BKDA8
   3met2oxp + thpp → CO2 + mhbuthpp  (cytosol)

15. BKDA9
   mhbuthpp + lipoE → thpp + 2mbdilipoe  (cytosol)

16. DHLTA
   CoA + 2mbdilipoe → mbcoa + en6l  (cytosol)

Subsystem: Valine, leucine and isoleucine degradation